PPP2R3A (Homo sapiens): relations recorded in INOH
These relations were computed from reaction records, so a cited paper may support only one of the underlying steps. Where INOH names a whole class, such as kinases, every member is listed, tested or not.

PPP2R3A controls phosphorylation of ARAF [PMID 17097148]; BRAF [PMID 17097148]; RAF1 [PMID 17097148].